nKHC-KLC1-uKHC kinesin complex
Mus musculus, CORUM

The authors demonstrate that neither KLC nor KHC form heterodimers in the native complex in brain and that there is no specificity in the interaction of the kinesin light chains with the kinesin heavy chains. Immunprecipitation done from brain lysate with KLC1 antibodies shows nKHC, uKHC and KLC1, but not KLC2.

Functions: microtubule-based movement; response to stimulus; microtubule cytoskeleton
Cell line: brain
Purification: coimmunoprecipitation
Reference: PMID 9624122

Subunits (3):
- Kif5a (kinesin family member 5A): Kinesin heavy chain isoform 5A
- Klc1 (kinesin light chain 1): Kinesin light chain 1
- Kif5b (kinesin family member 5B): Kinesin-1 heavy chain
